Candidate Homo sapiens genes, from OCR of the figure and alias matching: SAFB, BRAP, NT5C2, SH2B2, PAEP, HPRT1, EMP2, MTR, IMMT, TYRP1, EMP1, TYR, SAT1, ACSM3

Caption: Metabolic enzymes with SSB sites were identified within the biosynthetic pathways for methionine, Cys, chorismate, thiamine, GMP, and queuosine. The translation and protein quality control machinery is another target of S-bacillithiolation. The schematics of the metabolic pathways refer to the annotated genes of B. subtilis modified from the SubtiPathways database (http://subtiwiki.uni-goettingen.de/subtipathways.html), and possible inhibitory steps in these pathways are shown by the identified S-bacillithiolated proteins SerA, PpaC, MetE, YxjG, MetI, LuxS (Met, Cys biosynthesis); AroA, AroE (Chorismate biosynthesis); ThiG, ThiM (Thiamine biosynthesis); GuaB and QueF (GMP, queuosine biosynthesis). The schematic for queuosine biosynthesis is adapted from (), and the Met and Cys biosynthesis pathway is from (). Cys, cysteine; GMP, guanosine 5′-phosphate. (To see this illustration in color, the reader is referred to the web version of this article at www.liebertpub.com/ars.)
Paper: S-Bacillithiolation Protects Conserved and Essential Proteins Against Hypochlorite Stress in Firmicutes Bacteria. Bui Khanh Chi, et al. Antioxid Redox Signal. 2013 Apr 10;18(11):1273-1295. PMC3584511, F3
Pathway figure: Metabolic enzymes with SSB sites were identified within the biosynthetic pathways for methionine, Cys, chorismate, thiamine, GMP, and queuosine
